Halothane
Papio, Comparative Toxicogenomics Database, MeSH D006221

Effects on cell and tissue processes:
- Halothane affects regulation of blood circulation, in Cerebral Cortex (PMID 1482736)
- Halothane affects regulation of oxygen metabolic process, in Cerebral Cortex (PMID 1482736)
